IRAK3 (interleukin-1 receptor-associated kinase 3)
Signalling relations curated in SPIKE. Organism: Homo sapiens.

Member of: IRAKs (family)
Upstream: IRAK1 activates (+) IRAK3 by phosphorylation [Wesche 1999, PMID 10383454]
Upstream: IRAK3 activates (+) IRAK3 by phosphorylation [Wesche 1999, PMID 10383454]
Downstream: IRAK3 activates (+) IRAK3 by phosphorylation [Wesche 1999, PMID 10383454]
Interacts with: TRAF6 (Y2H) [PMID 10383454, 17145710]; MYD88 (Y2H) [PMID 10383454, 17145710]; IRAK1 (Y2H) [PMID 10383454, 17145710]; IRAK2 (Y2H) [PMID 10383454, 17145710]